Reaction: Acetyl-CoA + D-Phenylalanine <-> Coenzyme A + N-Acetyl-D-phenylalanine (SABIO-RK)